WY-135
organism not stated, Comparative Toxicogenomics Database, MeSH C000626624

WY-135 results in decreased activity of protein:
- ALK, ROS1 (PMID 29458018)
